NCF2
Organism: Homo sapiens
Identifier: P19878
Protein name: Neutrophil cytosol factor 2

Regulation collected from pathway and interaction resources:
1. RAC1 (Ras-related C3 botulinum toxin substrate 1) activates NCF2 [BioGRID, Cui2007, HINT, HPRD, IntAct, Lit-BM-17, SPIKE, Wang; PMID 11090627, 11896062, 38355798, 7738010, 8036496, 9255350, 9624165, 9642115, 25416956, 25301945, 16189514]
2. MAPK1 (Mitogen-activated protein kinase 1) acts on NCF2 [HPRD, PhosphoSite, iPTMnet; PMID 9931304]
3. Signalling regulators without a cited paper, each activates NCF2: PAK1, VCAM1 [Wang]
4. Signalling regulators without a cited paper, each inhibits NCF2: PLAGL2 [Wang]
5. HOXA10 (Homeobox protein Hox-A10) represses transcription of NCF2 [ExTRI, NTNU.Curated; PMID 16210632, 17439948]
6. IRF8 (Interferon regulatory factor 8) induces transcription of NCF2 [ARACNe-GTEx, ExTRI, SIGNOR, TRRUST, DoRothEA confidence A; PMID 10570299, 11483597]
7. PLAGL2 (Zinc finger protein PLAGL2) induces transcription of NCF2 [ExTRI, GEREDB, TRRUST, DoRothEA confidence D; PMID 17462995, 20025940]
8. SPI1 (Transcription factor PU.1) induces transcription of NCF2 [ARACNe-GTEx, ENCODE-proximal, ExTRI, RegNetwork, TRED, TRRUST, DoRothEA confidence A; PMID 10570299, 20025940]
9. IRF1 (Interferon regulatory factor 1) induces transcription of NCF2 [ExTRI, TRRUST, DoRothEA confidence D; PMID 10570299]
10. MED15 (Mediator of RNA polymerase II transcription subunit 15) induces transcription of NCF2 [TRRUST; PMID 20025940]
11. TP53 (Cellular tumor antigen p53) induces transcription of NCF2 [ExTRI, NTNU.Curated; PMID 23187810]
12. Phosphorylation at Thr233 by MAPK1 [HPRD, PhosphoSite]
13. Binding partners, no direction known: CDC42 [HINT, HPRD, IntAct, Lit-BM-17, SPIKE; PMID 11090627, 7738010, 9642115, 16189514]; CYBA [BioGRID, HPRD, SPIKE, Wang; PMID 11917128, 11248021, 11893732, 16189514]; CYBB [BioGRID, HINT, HPRD, SPIKE, Wang; PMID 15260500, 35577065, 38355798, 11248021, 11893732, 11917128, 16189514]; GOLGA2 [HINT, IntAct; PMID 25910212, 26871637, 25416956]; KIFAP3 [HINT, HuRI, IntAct; PMID 25910212, 26871637, 21516116, 25416956, 31515488, 32296183]; NCF1 [BioGRID, DIP, DOMINO, HINT, HPRD, HuRI, InnateDB, IntAct, Lit-BM-17, SPIKE, Wang; PMID 10486263, 8676437, 19129478, 11796733, 12169629, 16052631, 16297854, 16782902, 38355798, 7938008, 8550629, 11248021, 11893732, 9121467, 8760383, 15657040, 32296183]; NCF4 [DIP, HINT, HPRD, InnateDB, IntAct, Lit-BM-17, MPPI, SPIKE, Wang; PMID 9490029, 10486263, 10672014, 11483497, 11796733, 11893732, 12813044, 12887891, 16297854, 16782902, 8760383, 9064349, 9083043, 17145710]; PLA2G4A [HINT, InnateDB; PMID 12913107, 18765662]; PRDX6 [HPRD, Lit-BM-17; PMID 12121978]; RAC2 [HINT, HPRD, Lit-BM-17, SPIKE; PMID 11090627, 8550629, 9624165, 9642115, 16189514]; S100A8 [HPRD, InnateDB; PMID 15642721]

Intercellular roles and location: intracellular
NetPath pathways: Brain-derived neurotrophic factor (BDNF)